# C2x-C2y:*-O1a:C2y+C5x-C2y+C5x
KEGG reaction class RC01254 (atom-type changes at the reaction centre, the different atoms and the matched atoms)

Substrate-product pairs:
2-Hexaprenyl-3-methyl-6-methoxy-1,4-benzoquinone / 2-Hexaprenyl-3-methyl-5-hydroxy-6-methoxy-1,4-benzoquinone
2-Octaprenyl-3-methyl-6-methoxy-1,4-benzoquinone / 2-Octaprenyl-3-methyl-5-hydroxy-6-methoxy-1,4-benzoquinone
2-Polyprenyl-3-methyl-6-methoxy-1,4-benzoquinone / 2-Polyprenyl-3-methyl-5-hydroxy-6-methoxy-1,4-benzoquinone

Reactions:
2-Polyprenyl-3-methyl-6-methoxy-1,4-benzoquinone + NADH + Oxygen <=> 2-Polyprenyl-3-methyl-5-hydroxy-6-methoxy-1,4-benzoquinone + NAD+ + H2O (R13408)

Pathways:
Ubiquinone and other terpenoid-quinone biosynthesis (rn00130)
Metabolic pathways (rn01100)
Biosynthesis of secondary metabolites (rn01110)
Biosynthesis of cofactors (rn01240)

Orthologs:
3-demethoxyubiquinone 3-hydroxylase (NADH) [EC:1.14.13.253] (K28034)
